Cardiogenesis

Organism: Homo sapiens
Source: Reactome R-HSA-9733709; GO: heart formation (GO:0060914)

Gradients of Bone Morphogenetic Protein (BMP), Wingless-related integration site (WNT), and NODAL promote the formation of cardiac progenitors anteriolateral to the primitive streak during gastrulation (reviewed in Munoz-Chapuli and Perez-Pomares 2010, Cui et al. 2018, Prummel et al. 2020, Witman et al. 2019, Miyamoto e al. 2021). Eomesodermin (EOMES) and TBXT (T, Brachyury) expressed in the cardiac mesoderm activate expression of MESP1, a master regulator of cardiogenesis and the first observed marker of cardiac progenitors. MESP1-expressing cells migrate anteriorly towards the midline to form the cardiac crescent posterior to the head folds at about 2 weeks of gestation in humans (E7.5 in mice).
Within the cardiac crescent, two populations of cells can be identified based on gene expression and timing of contribution to the developing heart: the first heart field (FHF) forms the initial heart tube and contributes to the systemic ventricle (the left ventricle in crocodilians, birds, and mammals), the septum, and, to a lesser extent, the atria; the second heart field (SHF) extends the poles of the heart and contributes to the atria, the outflow tract, the septum, and the right ventricle, which is responsible for pulmonary circulation and distinguishes crocodilians, birds, and mammals (reviewed in Meilhac and Buckingham 2018).
At about 3 weeks gestation in humans (E8 in mice), FHF cells migrate axially to the midline and fuse to form the heart tube. Elongation of the heart tube leads to rightward looping and eventual formation of atria and ventricles (reviewed in Desgrange et al. 2018). FHF cells do not proliferate as much as SHF cells and mostly differentiate into cardiomyocytes due to the actions of myocardial differentiation factors such as NKX2-5, GATA4, TBX5, and HAND1. SHF cells are initially located in the posterior region of the cardiac crescent then, during formation of the heart tube, become located at the arterial and venous poles of the heart tube. SHF cells proliferate more than FHF cells and can differentiate to form cardiomyocytes, endothelial cells, smooth muscle cells, and fibroblasts. A reservoir of SHF progenitors located at the core of the pharyngeal mesoderm continuously contributes to the developing heart. Proliferating SHF cells express FGF8 and FGF10 driven by ISL1 and TBX1.
Cardiac progenitors are regulated by a distinct set of transcription factors and mutations in these factors and other factors involved in gene expression are responsible for congenital heart defects (reviewed in Diab et al. 2021, Houyel and Meilhac 2021, Kodo et al. 2021, Miyamoto et al. 2021, Lescroart and Zaffran 2022, Wang et al. 2022). Additionally, combinations of these transcription factors are now being used to reprogram fibroblasts and other cell types into cardiomyocytes for repairing damaged hearts (reviewed in Adams et al. 2021, Garry et al. 2021, Kim et al. 2022, Thomas et al. 2022, Zhu et al. 2022). TBXT (T, Brachyury) is expressed early in developing mesoderm and is activated by WNT signaling, which maintains proliferation and is subsequently downregulated during differentiation. Activation of MESP1 expression by TBXT and EOMES occurs early in gastrulation. MESP1 is expressed in both the FHF and the SHF. MESP1, in turn, directly activates two key regulators of cardiac development: GATA4 and NKX2-5 (NKX2.5, the ortholog of Tinman in Drosophila). Bone Morphogenetic Protein (BMP) signaling originating from BMPs secreted by underlying endoderm also enhances expression of GATA4 and NKX2-5, apparently through binding of SMAD proteins to the promoters of GATA4 and NKX2-5. GATA4 and NKX2-5 proteins, in turn, regulate each other's expression and directly interact to regulate downstream target genes. NKX2-5 directly activates GATA6 throughout the cardiac mesoderm.
The FHF is characterized by expression of TBX5 and HCN4; the SHF is characterized by transient expression of TBX1, ISL1, FGF8, FGF10, and SIX2. In the FHF, NKX2-5 binds the promoter of the TBX5 gene and activates transcription. TBX5, in turn, directly activates expression of SRF. TBX5 protein interacts directly with NKX2-5 and GATA4 proteins to activate further downstream targets. Sonic hedgehog (SHH) from the pharyngeal endoderm and WNT signaling maintain proliferation of SHF cells, In the SHF, TBX1, GATA4 and LEF1:CTNN1 (LEF1:Beta-catenin from Wnt signaling) directly activate ISL1, characteristic of SHF cells, and ISL1 then activates expression of HAND2 (dHAND), also characteristic of SHF cells.
References, PMID: 32561665, 31862220, 30467108, 35454155, 34206355, 34246567, 35525908, 30266935, 30573475, 34061573, 33694131, 33796576, 35384547, 35317745, 35395186, 20560033, 34209044

Parent pathway: Developmental Biology

Steps in order:

(1) EOMES, WDR5, KAT2A, and TBXT bind the MESP1 gene
Inputs: MESP1 gene + EOMES + KAT2A + TBXT + WDR5
Outputs: EOMES:WDR5:KAT2A:TBXT:MESP1 gene
Takes place in: nucleoplasm
Mesodermal proteins EOMES and TBXT (T, Brachyury) bind the promoter of the MESP1 gene and activate transcription of MESP1 (inferred from mouse homologs). EOMES forms a complex with the histone acetyltransferase KAT2A and the histone-binding protein WDR5 (inferred from mouse homologs). (WDR5 is a component of trithorax group/MLL histone acetyltransferase complexes therefore a MLL complex may bind the MESP1 gene but this has not yet been demonstrated.) MESP1 is the first observed marker of cardiac progenitor cells within the lateral plate mesoderm.
Where:
  EOMES:WDR5:KAT2A:TBXT:MESP1 gene = complex of MESP1 gene, EOMES, KAT2A, TBXT, WDR5
Follows, from another pathway: Expression of TBXT (T, Brachyury) in the primitive streak (in Primitive streak formation); Expression of EOMES in the primitive streak (in Primitive streak formation)
Leads to: step 2

(2) Expression of MESP1 in cardiogenesis
Inputs: MESP1 gene
Outputs: MESP1
Takes place in: nucleoplasm
Positive regulators: EOMES:WDR5:KAT2A:TBXT:MESP1 gene
The MESP1 gene is transcribed to yield mRNA and the mRNA is translated to yield MESP1 protein. In lateral plate mesoderm, EOMES and T (TBXT, Brachyury) activate transcription of MESP1 (inferred from mouse homologs). MESP1 is the first observed marker of cardiac progenitor cells.
References, PMID: 26783251
Leads to: step 8, step 3

(3) MESP1 binds the GATA4 gene
Inputs: GATA4 gene + MESP1
Outputs: MESP1:GATA4 gene
Takes place in: nucleoplasm
MESP1 binds the promoter of the GATA4 gene (inferred from mouse homologs).
Where:
  MESP1:GATA4 gene = complex of GATA4 gene, MESP1
Leads to: step 4

(4) Expression of GATA4 in cardiogenesis
Inputs: GATA4 gene
Outputs: GATA4
Takes place in: nucleoplasm
Positive regulators: NKX2-5:GATA4 gene | MESP1:GATA4 gene
The GATA4 gene is transcribed to yield mRNA and the mRNA is translated to yield GATA4 protein (inferred from mouse homologs). MESP1 binds the promoter of the GATA4 gene and activates transcription (inferred from mouse homologs). GATA4 is expressed in MESP1-positive cardiac progenitors (den Hartogh et al. 2016) of both the first heart field and second heart field (inferred from mouse homologs). After activation by MESP1, GATA4 is regulated by NKX2-5 (Riazi et al. 2009).
Where:
  NKX2-5:GATA4 gene = complex of NKX2-5, GATA4 gene
References, PMID: 26783251, 19479054
Leads to: step 20, step 6, step 18, step 5, step 10

(5) GATA4, SMAD1:SMAD4, MEF2C, TBX20, and NKX2-5 bind the NKX2-5 gene
Inputs: p-2S-SMAD1:p-2S-SMAD1:SMAD4 + NKX2-5 + GATA4 + NKX2-5 gene + TBX20 + MEF2C
Outputs: GATA4:SMAD1:SMAD4:MEF2C:NKX2-5:TBX20:NKX2-5 gene
Takes place in: nucleoplasm
After initial activation of NKX2-5 and GATA4 by MESP1, GATA4 binds the promoter of the NKX2-5 gene and activates transcription (inferred from mouse homologs). SMAD1:SMAD4 complexes that are apparently activated by BMP signaling also bind the NKX2-5 promoter, recruit GATA4, and synergistically enhance transcription (inferred from mouse homologs). TBX20 binds the cardiac enhancer of the NKX2-5 promoter and activates transcription (inferred from mouse homologs)
Where:
  p-2S-SMAD1:p-2S-SMAD1:SMAD4 = complex of SMAD4, 2 p-S463,S465-SMAD1
  p-S463,S465-SMAD1: with O-phospho-L-serine at 463, O-phospho-L-serine at 465
  GATA4:SMAD1:SMAD4:MEF2C:NKX2-5:TBX20:NKX2-5 gene = complex of p-2S-SMAD1:p-2S-SMAD1:SMAD4, NKX2-5, GATA4, NKX2-5 gene, TBX20, MEF2C
Leads to: step 9

(6) GATA4 and LEF1:CTNNB1 bind the ISL1 gene
Inputs: GATA4 + ISL1 gene + LEF1:CTNNB1
Outputs: GATA4:LEF1:CTNNB1:ISL1 gene
Takes place in: nucleoplasm
GATA4 and LEF1:CTNNB1 (beta-catenin) bind the promoter of the ISL1 gene in the second heart field (SHF) during cardiogenesis (inferred from mouse homologs). TBX1 also positively regulates transcription of ISL1 and based on nucleotide sequence is believed to bind the ISL1 promoter (inferred from mouse homologs).
Where:
  LEF1:CTNNB1 = complex of LEF1, CTNNB1
  GATA4:LEF1:CTNNB1:ISL1 gene = complex of GATA4, ISL1 gene, LEF1:CTNNB1

(7) Expression of ISL1 in cardiogenesis
Inputs: ISL1 gene
Outputs: ISL1
Takes place in: nucleoplasm
Positive regulators: TBX1 | GATA4:LEF1:CTNNB1:ISL1 gene
The ISL1 gene is transcribed to yield mRNA and the mRNA is translated to yield ISL1 protein. Transcription of ISL1 is directly activated in the second heart field (SHF) by GATA4 and LEF1:CTNNB1 (beta-catenin) (inferred from mouse homologs). Transcription of ISL1 is positively regulated, perhaps directly, by TBX1 (inferred from mouse homologs). In mice, Isl1-positive cells in the second heart field can generate endothelial, cardiac, and smooth muscle cells (Moretti et al. 2006)
References, PMID: 17123592
Leads to: step 18, step 10

(8) MESP1 binds the NKX2-5 gene
Inputs: NKX2-5 gene + MESP1
Outputs: MESP1:NKX2-5 gene
Takes place in: nucleoplasm
MESP1 binds the promoter of the NKX2-5 gene (inferred from mouse homologs).
Where:
  MESP1:NKX2-5 gene = complex of NKX2-5 gene, MESP1
Leads to: step 9

(9) Expression of NKX2-5 in cardiogenesis
Inputs: NKX2-5 gene
Outputs: NKX2-5
Takes place in: nucleoplasm
Positive regulators: GATA4:SMAD1:SMAD4:MEF2C:NKX2-5:TBX20:NKX2-5 gene | MESP1:NKX2-5 gene
The NKX2-5 (NKX2.5) gene is transcribed to yield mRNA and the mRNA is translated to yield NKX2-5 protein (inferred from mouse homologs). In cardiac progenitors, NKX2-5 is initially activated by MESP1 (inferred from mouse homologs) and then, as expression of MESP1 is terminated, NKX2-5 becomes regulated by GATA4 (inferred from mouse homologs). NKX2-5 is also directly activated by SMAD1:SMAD4, which may result from BMP signaling (inferred from mouse homologs). In the second heart field, MEF2C binds the promoter of the NKX2-5 gene and mediates binding of NKX2-5 to its own promoter (inferred from mouse homologs). TBX20 binds the cardiac enhancer of the NKX2-5 gene and activates transcription. GATA4 and NKX2-5 regulate each other's expression during cardiogenesis.
References, PMID: 26783251, 25187301
Leads to: step 21, step 12, step 26, step 16, step 25, step 10, step 27

(10) GATA4, ISL1:LDB1, TBX20, and NKX2-5 bind the MEF2C gene
Inputs: NKX2-5 + GATA4 + ISL1:LDB1 + MEF2C gene + TBX20
Outputs: GATA4:ISL1:LDB1:NKX2-5:TBX20:MEF2C gene
Takes place in: nucleoplasm
GATA4 binds two sites and ISL1 binds two sites in the noncoding region of the MEF2C gene (inferred from mouse homologs). NKX2-5 also binds the promoter of the MEF2C gene (inferred from mouse homologs). An ISL1:LDB1 complex and TBX20 bind the anterior heart field enhancer of the MEF2C gene (inferred from mouse homologs).
Where:
  ISL1:LDB1 = complex of 2 ISL1, LDB1 homodimer
  LDB1 homodimer = complex of 2 LDB1
  GATA4:ISL1:LDB1:NKX2-5:TBX20:MEF2C gene = complex of 2 ISL1, NKX2-5, GATA4, MEF2C gene, 2 LDB1, TBX20
Leads to: step 11

(11) Expression of MEF2C in cardiogenesis
Inputs: MEF2C gene
Outputs: MEF2C
Takes place in: nucleoplasm
Positive regulators: GATA4:ISL1:LDB1:NKX2-5:TBX20:MEF2C gene
The MEF2C gene is transcribed to yield mRNA and the mRNA is translated to yield protein. Transcription of MEF2C is enhanced by ISL1, GATA4, TBX20, and NKX2-5 in the second heart field (SHF) during cardiogenesis (inferred from mouse homologs).
Leads to: step 12, step 14

(12) FOXO4, MEF2C, and NKX2-5 bind the MYOCD gene
Inputs: MYOCD gene + NKX2-5 + FOXO4 + MEF2C
Outputs: FOXO4:MEF2C:NKX2-5:MYOCD gene
Takes place in: nucleoplasm
NKX2-5, FOXO4, and MEF2C bind the promoter of the MYOCD (Myocardin) gene (inferred from mouse homologs).
Where:
  FOXO4:MEF2C:NKX2-5:MYOCD gene = complex of MYOCD gene, NKX2-5, FOXO4, MEF2C
Leads to: step 13

(13) Expression of MYOCD in cardiogenesis
Inputs: MYOCD gene
Outputs: MYOCD
Takes place in: nucleoplasm
Positive regulators: FOXO4:MEF2C:NKX2-5:MYOCD gene
The MYOCD (Myocardin) gene is transcribed to yield mRNA and the mRNA is translated to yield MYOCD protein (inferred from mouse homologs). Transcription of MYOCD is activated by NKX2-5 and FOXO4 and MEF2C (inferred from mouse homologs).

(14) MEF2C binds the SMYD1 (BOP) gene
Inputs: SMYD1 gene + MEF2C
Outputs: MEF2C:SMYD1 gene
Takes place in: nucleoplasm
MEF2C binds the promoter of the SMYD1 (BOP) gene (inferred from mouse homologs).
Where:
  MEF2C:SMYD1 gene = complex of SMYD1 gene, MEF2C
Leads to: step 15

(15) Expression of SMYD1 (BOP) in cardiogenesis
Inputs: SMYD1 gene
Outputs: SMYD1
Takes place in: nucleoplasm
Positive regulators: MEF2C:SMYD1 gene
The SMYD1 (BOP) gene is transcribed to yield mRNA and the mRNA is translated to yield SMYD1 protein. Transcription of SMYD1 is directly activated by MEF2C during cardiogenesis (inferred from mouse homologs).

(16) NKX2-5 binds the GATA6 gene
Inputs: NKX2-5 + GATA6 gene
Outputs: NKX2-5:GATA6 gene
Takes place in: nucleoplasm
NKX2-5 binds the promoter of the GATA6 gene (inferred from mouse homologs).
Where:
  NKX2-5:GATA6 gene = complex of NKX2-5, GATA6 gene
Leads to: step 17

(17) Expression of GATA6 in cardiogenesis
Inputs: GATA6 gene
Outputs: GATA6
Takes place in: nucleoplasm
Positive regulators: NKX2-5:GATA6 gene
The GATA6 gene is transcribed to yield mRNA and the mRNA is translated to yield GATA6 protein. GATA6 is expressed in the cardiac crescent of cardiac progenitor cells and transcription is directly activated by NKX2-5 (inferred from mouse homologs).
Leads to: step 20, step 18

(18) GATA4, GATA6, and ISL1:LDB1 bind the HAND2 gene
Inputs: GATA4 + GATA6 + ISL1:LDB1 + HAND2 gene
Outputs: GATA4:GATA6:ISL1:LDB1:HAND2 gene
Takes place in: nucleoplasm
GATA4, GATA6 (Sharma et al. 2020), and ISL1:LDB1 bind the promoter of the HAND2 (dHAND) gene (inferred from mouse homologs).
Where:
  GATA4:GATA6:ISL1:LDB1:HAND2 gene = complex of GATA4, GATA6, ISL1:LDB1, HAND2 gene
References, PMID: 33054971
Leads to: step 19

(19) Expression of HAND2 in cardiogenesis
Inputs: HAND2 gene
Outputs: HAND2
Takes place in: nucleoplasm
Positive regulators: SMYD1 | GATA4:GATA6:ISL1:LDB1:HAND2 gene
The HAND2 (dHAND) gene is transcribed to yield mRNA and the mRNA is translated to yield HAND2 protein. Expression of HAND2 is restricted to the right ventricle during cardiogenesis. Expression of HAND2 is directly activated by GATA4, GATA6 (Sharma et al. 2020), and ISL1:LDB1 (inferred from mouse homologs).
References, PMID: 33054971

(20) HEY1,HEY2 bind GATA4,GATA6
Inputs: GATA4,6 + HEY1,2
Outputs: HEY1,2:GATA4,6
Takes place in: nucleoplasm
Both HEY1 and HEY2 repress transcriptional activation by GATA4 and GATA6 (inferred from mouse homologs). The repression appears to be due to the direct binding of HEY1 and HEY2 to GATA4 and GATA6 (inferred from mouse homologs). Though HEY1 and HEY2 act at least partially redundantly and are both expressed in endocardial cells, HEY1 is expressed in atrial cardiomyocytes while HEY2 is expressed in ventricular cardiomyocytes. Expression of HEY2 is increased by Notch signaling (inferred from mouse homologs). TBX20 and GATA proteins enhance expression of HEY2 in ventricular myocardium (inferred from mouse homologs).
Where:
  GATA4,6 = any of GATA4, GATA6
  HEY1,2 = any of HEY1, HEY2
  HEY1,2:GATA4,6 = complex of GATA4,6, HEY1,2

(21) NKX2-5 binds the TBX5 gene
Inputs: NKX2-5 + TBX5 gene
Outputs: NKX2-5:TBX5 gene
Takes place in: nucleoplasm
NKX2-5 binds a site in the promoter of the TBX5 gene about 45 nucleotides upstream of the transcription start site (Sun et al. 2004, and inferred from mouse homologs).
Where:
  NKX2-5:TBX5 gene = complex of NKX2-5, TBX5 gene
References, PMID: 15095414
Leads to: step 22

(22) Expression of TBX5 in cardiogenesis
Inputs: TBX5 gene
Outputs: TBX5
Takes place in: nucleoplasm
Positive regulators: NKX2-5:TBX5 gene
The TBX5 gene is transcribed to yield mRNA and the mRNA is translated to yield TBX5 protein. Expression of TBX5 is enhanced by NKX2-5 in the first heart field (FHF) during cardiogenesis (Sun et al. 2004).
References, PMID: 15095414
Leads to: step 23

(23) TBX5 and KAT5 bind the SRF gene
Inputs: KAT5 + TBX5 + SRF gene
Outputs: TBX5:KAT5:SRF gene
Takes place in: nucleoplasm
TBX5 and KAT5 (histone acetyltransferase TIP60) bind an enhancer in the 3' UTR of the SRF gene (inferred from mouse homologs).
Where:
  TBX5:KAT5:SRF gene = complex of KAT5, TBX5, SRF gene
Leads to: step 24

(24) Expression of SRF in cardiogenesis
Inputs: SRF gene
Outputs: SRF
Takes place in: nucleoplasm
Positive regulators: TBX5:KAT5:SRF gene
The SRF gene is transcribed to yield mRNA and the mRNA is translated to yield SRF protein (inferred from mouse homologs). Transcription of SRF is activated by TBX5 and KAT5 after which SRF maintains its own expression (inferred from mouse homologs).

(25) GATA4 and NKX2-5 bind the HAND1 gene
Inputs: NKX2-5 + 2 GATA4 + HAND1 gene
Outputs: GATA4:NKX2-5:HAND1 gene
Takes place in: nucleoplasm
NKX2-5 binds the HAND1 (eHAND) gene and activates transcription (Anderson et al. 2018). GATA4 binds two evolutionarily conserved sites in an upstream enhancer (inferred from mouse homologs).
Where:
  GATA4:NKX2-5:HAND1 gene = complex of NKX2-5, 2 GATA4, HAND1 gene
References, PMID: 29636455

(26) Expression of HAND1 in cardiogenesis
Inputs: HAND1 gene
Outputs: HAND1
Takes place in: nucleoplasm
Positive regulators: GATA4:NKX2-5:HAND1 gene
The HAND1 (eHAND) gene is transcribed to yield mRNA and the mRNA is translated to yield HAND1 protein (Anderson et al. 2018). HAND1 is expressed in the left ventricle during cardiogenesis. NKX2-5 binds the HAND1 gene and activates transcription (Anderson et al. 2018). GATA4 also binds and activates HAND1 (inferred from mouse homologs).
References, PMID: 29636455

(27) NKX2-5 binds the GATA4 gene
Inputs: NKX2-5 + GATA4 gene
Outputs: NKX2-5:GATA4 gene
Takes place in: nucleoplasm
NKX2-5 binds sites (called NKE sites) in the promoter upstream of the first exon of GATA4 in embryonic hearts (Riazi et al. 2009). NKX2-5 enhances transcription of GATA4 (Riazi et al. 2009), which then directly enhances transcription of NKX2-5.
References, PMID: 19479054

Genes (27): CTNNB1, EOMES, FOXO4, GATA4, GATA6, HAND1, HAND2, HEY1, HEY2, ISL1, KAT2A, KAT5, LDB1, LEF1, MEF2C, MESP1, MYOCD, NKX2-5, SMAD1, SMAD4, SMYD1, SRF, TBX1, TBX20, TBX5, TBXT, WDR5